3,4-dihydroxybenzoate biosynthesis: steps and enzymes across species

Class: Aromatic compound metabolism. Curated in 38 organisms.

Members:
- 3-dehydroshikimate dehydratase (EC 4.2.1.118), 2 proteins: 3-dehydroshikimate = 3,4-dihydroxybenzoate + H2O

Sub-pathway: 3-dehydroquinate from D-quinate (NAD(+) route)
Members:
- Quinate/shikimate dehydrogenase (NAD(+)) (EC 1.1.1.-, 1.1.1.24), 3 proteins: L-quinate + NAD(+) = 3-dehydroquinate + NADH + H(+); shikimate + NAD(+) = 3-dehydroshikimate + NADH + H(+)
Step 1 of 1:
- Quinate dehydrogenase (EC 1.1.1.24), 2 proteins: L-quinate + NAD(+) = 3-dehydroquinate + NADH + H(+)

Sub-pathway: 3-dehydroquinate from D-quinate (PQQ route)
Step 1 of 1:
- Quinate/shikimate dehydrogenase (quinone) (EC 1.1.5.8), 1 protein: L-quinate + a quinone = 3-dehydroquinate + a quinol; shikimate + a quinone = 3-dehydroshikimate + a quinol
- Probable quinate dehydrogenase (quinone) (EC 1.1.5.8), 1 protein: L-quinate + a quinone = 3-dehydroquinate + a quinol

Sub-pathway: 3,4-dihydroxybenzoate from 3-dehydroquinate
Step 1 of 2:
- Catabolic 3-dehydroquinase (EC 4.2.1.10), 24 proteins: 3-dehydroquinate = 3-dehydroshikimate + H2O
- Catabolic 3-dehydroquinase 1 (EC 4.2.1.10), 6 proteins: 3-dehydroquinate = 3-dehydroshikimate + H2O
- Catabolic 3-dehydroquinase 2 (EC 4.2.1.10), 6 proteins: 3-dehydroquinate = 3-dehydroshikimate + H2O
- Catabolic 3-dehydroquinate dehydratase (EC 4.2.1.10), 1 protein: 3-dehydroquinate = 3-dehydroshikimate + H2O
Step 2 of 2:
- 3-dehydroshikimate dehydratase (EC 4.2.1.118), 3 proteins: 3-dehydroshikimate = 3,4-dihydroxybenzoate + H2O
